Coenzyme A biosynthesis in Rhodopseudomonas palustris (strain BisB18)

Class: Cofactor biosynthesis

Sub-pathway: CoA from (R)-pantothenate
Step 1 of 5: Pantothenate kinase, gene coaA (RPC_0312), UniProt Q21CJ9, EC 2.7.1.33
  (R)-pantothenate + ATP = (R)-4'-phosphopantothenate + ADP + H(+) [RHEA:16373]
  Location: Cytoplasm
  Evidence for the pathway: by sequence model
Step 4 of 5: Phosphopantetheine adenylyltransferase, gene coaD (RPC_2588), UniProt Q214P8, EC 2.7.7.3
  (R)-4'-phosphopantetheine + ATP + H(+) = 3'-dephospho-CoA + diphosphate [RHEA:19801]
  Cofactors: Mg(2+)
  Location: Cytoplasm
  Function: Reversibly transfers an adenylyl group from ATP to 4'-phosphopantetheine, yielding dephospho-CoA (dPCoA) and pyrophosphate.
  Evidence for the pathway: by sequence model
Step 5 of 5: Dephospho-CoA kinase, gene coaE (RPC_0296), UniProt Q21CL5, EC 2.7.1.24
  3'-dephospho-CoA + ATP = ADP + CoA + H(+) [RHEA:18245]
  Location: Cytoplasm
  Function: Catalyzes the phosphorylation of the 3'-hydroxyl group of dephosphocoenzyme A to form coenzyme A.
  Evidence for the pathway: by sequence model
